IC-asc-C9-CoA (cpd39236) in ModelSEED biochemistry

formula C45H63N8O22P3S, charge -4; SMILES C[C@H](CCCCCCC(=O)SCCNC(=O)CCNC(=O)[C@H](O)C(C)(C)COP(=O)([O-])OP(=O)([O-])OC[C@H]1O[C@@H](n2cnc3c(N)ncnc32)[C@H](O)[C@@H]1OP(=O)([O-])[O-])O[C@@H]1O[C@@H](C)[C@H](OC(=O)c2c[nH]c3ccccc23)C[C@H]1O; InChIKey NQNMAMRMBCYUJB-XOGJWDHUSA-J

ChEBI 166973

Formed in:
- ATP + CoA + IC-asc-C9 <=> PPi + AMP + IC-asc-C9-CoA (rxn56055)
- CoA + IC-asc-C9-AMP <=> AMP + H+ + IC-asc-C9-CoA (rxn56057)
Consumed in:
- O2 + IC-asc-C9-CoA => H2O2 + IC-asc-DeltaC9-CoA (rxn56054)